EC 3.6.1.60: diadenosine hexaphosphate hydrolase (AMP-forming) (BRENDA)
Reaction: P1,P5-bis(5'-adenosyl)pentaphosphate + H2O = adenosine 5'-tetraphosphate + AMP
Class: Hydrolases > Acting on acid anhydrides > In phosphorus-containing anhydrides
Synonyms: At3g26690, AtNUDT13, DDP1, diphosphoinositol polyphosphate phosphohydrolase, DIPP, hAps1, hAps2, More, NUDT10, NUDT11

Protein:
- DDP1 (Q99321); Saccharomyces cerevisiae [Cartwright 1999]
- DDP1 (Q99321) (cf. EC 3.6.1.10 and EC 3.6.1.52); Saccharomyces cerevisiae, Saccharomyces cerevisiae ATCC 204508 [Trilisenko 2015]
- NUDT10 (Q8NFP7), NUDT11 (Q96G61); Homo sapiens [Leslie 2002]
- NUDT11 (Q96G61); Homo sapiens [Grisanzio 2012]
- NUDT13 (Q52K88); Arabidopsis thaliana [Olejnik 2007]
- NUDT3 (O95989); Homo sapiens [Safrany 1999]

Reaction and mechanism:
- P1,P5-bis(5'-adenosyl)pentaphosphate + H2O = adenosine 5'-tetraphosphate + AMP ((2)); Homo sapiens, Arabidopsis thaliana [Leslie 2002, Olejnik 2007]
- P1,P6-bis(5'-adenosyl)hexaphosphate + H2O = adenosine 5'-pentaphosphate + AMP ((1)); Homo sapiens [Leslie 2002]
- P1,P6-bis(5'-adenosyl)hexaphosphate + H2O = adenosine 5'-tetraphosphate + ADP ((1)); Arabidopsis thaliana [Olejnik 2007]

Natural substrates and products:
- P1,P5-bis(5'-adenosyl)pentaphosphate + H2O -> adenosine 5'-tetraphosphate + AMP (marked preference for adenine over guanine nucleotides. The enzyme controls intracellular P1,P5-bis(5'-adenosyl)pentaphosphate and P1,P6-bis(5'-adenosyl)hexaphosphate levels); Homo sapiens [Leslie 2002]
- P1,P5-bis(5'-adenosyl)pentaphosphate + H2O -> adenosine 5'-tetraphosphate + AMP (the function of the enzyme may be to eliminate potentially toxic dinucleoside polyphosphates during sporulation); Saccharomyces cerevisiae [Cartwright 1999]
- P1,P6-bis(5'-adenosyl)hexaphosphate + H2O -> adenosine 5'-pentaphosphate + AMP (marked preference for adenine over guanine nucleotides. The enzyme controls intracellular P1,P5-bis(5'-adenosyl)pentaphosphate and P1,P6-bis(5'-adenosyl)hexaphosphate levels); Homo sapiens [Leslie 2002]
- P1,P6-bis(5'-adenosyl)hexaphosphate + H2O -> adenosine 5'-tetraphosphate + ADP; Arabidopsis thaliana [Olejnik 2007]
- P1,P6-bis(5'-adenosyl)hexaphosphate + H2O -> adenosine 5'-tetraphosphate + ADP (the function of the enzyme may be to eliminate potentially toxic dinucleoside polyphosphates during sporulation); Saccharomyces cerevisiae [Cartwright 1999]

Substrates and products:
- diadenosine tetraphosphate and diadenosine triphosphate, adenosine nucleotides, diphosphoinositol polyphosphate and phosphoribosyl pyrophosphate are not hydrolyzed; Arabidopsis thaliana [Olejnik 2007]
- endopolyphosphatase activity is analyzed by the decrease in polyphosphate chain length (polyphosphate208 and polyphosphate15); Saccharomyces cerevisiae [Trilisenko 2015]
- no activity with P1,P4-bis(5'-adenosyl)tetraphosphate or other dinucleotides, mononucleotides, nucleotide sugars, or nucleotide alcohols; Saccharomyces cerevisiae [Cartwright 1999]
- the enzyme also catalyses the hydrolysis of diphosphoinositol pentakisphosphate; Homo sapiens [Safrany 1999]
- P1,P4-bis(5'-adenosyl)tetraphosphate + H2O -> ATP + AMP (weak activity); Homo sapiens [Leslie 2002]
- P1,P5-bis(5'-adenosyl)pentaphosphate + H2O -> adenosine 5'-tetraphosphate + AMP (P1,P5-bis(5'-adenosyl)pentaphosphate is hydrolyzed at 40% of the activity compared to P1,P6-bis(5'-adenosyl)hexaphosphate); Arabidopsis thaliana [Olejnik 2007]
- P1,P5-bis(5'-adenosyl)pentaphosphate + H2O -> adenosine 5'-tetraphosphate + AMP (hydrolysis of P1,P5-bis(5'-adenosyl)pentaphosphate yields predominantly AMP and adenosine tetraphosphate (96%)); Saccharomyces cerevisiae [Cartwright 1999]
- P1,P5-bis(5'-adenosyl)pentaphosphate + H2O -> adenosine 5'-tetraphosphate + AMP (marked preference for adenine over guanine nucleotides. The most rapidly metabolised substrate appears to be P1,P5-bis(5'-adenosyl)pentaphosphate, although P1,P6-bis(5'-adenosyl)hexaphosphate is bound with higher affinity); Homo sapiens [Leslie 2002]
- P1,P5-bis(5'-adenosyl)pentaphosphate + H2O -> adenosine 5'-tetraphosphate + AMP (the enzyme degrades P1,P6-bis(5'-adenosyl)hexaphosphate and P1,P5-bis(5'-adenosyl)pentaphosphate, in preference to other diadenosine polyphosphates); Homo sapiens [Safrany 1999]
- P1,P6-bis(5'-adenosyl)hexaphosphate + H2O -> adenosine 5'-pentaphosphate + AMP (marked preference for adenine over guanine nucleotides. The most rapidly metabolised substrate appears to be P1,P5-bis(5'-adenosyl)pentaphosphate, although P1,P6-bis(5'-adenosyl)hexaphosphate is bound with higher affinity); Homo sapiens [Leslie 2002]
- P1,P6-bis(5'-adenosyl)hexaphosphate + H2O -> adenosine 5'-pentaphosphate + AMP (the predominant route of P1,P6-bis(5'-adenosyl)hexaphosphate hydrolysis is to AMP plus P1,P5-bis(5'-adenosyl)pentaphosphate, with the formation of ADP plus p4A being a more minor reaction. The enzyme degrades P1,P6-bis(5'-adenosyl)hexaphosphate and P1,P5-bis(5'-adenosyl)pentaphosphate, in preference to other diadenosine polyphosphates); Homo sapiens [Safrany 1999]
- P1,P6-bis(5'-adenosyl)hexaphosphate + H2O -> adenosine 5'-tetraphosphate + ADP (hydrolysis in H218O shows that ADP and adenosine 5*-tetraphosphate are produced by attack at Pbeta and AMP and adenosine 5'-pentaphosphate are produced by attack at Palpha (76%) and AMP and adenosine 5'-pentaphosphate are produced by attack at Palpha (24%). P1,P6-bis(5'-adenosyl)hexaphosphate is a 8fold better substrate than P1,P5-bis(5'-adenosyl)pentaphosphate); Saccharomyces cerevisiae [Cartwright 1999]
- P1,P6-bis(5'-adenosyl)hexaphosphate + H2O -> adenosine 5'-tetraphosphate + ADP (preferred substrate. Hydrolysis of P1,P6-bis(5'-adenosyl)hexaphosphate with the formation of ADP or AMP); Arabidopsis thaliana [Olejnik 2007]
- polyphosphate15 + H2O -> ?; Saccharomyces cerevisiae [Trilisenko 2015]
- polyphosphate208 + H2O -> ?; Saccharomyces cerevisiae [Trilisenko 2015]

Metals and ions:
- Mg2+, Ni2+ and Ca1+ are not able to activate the enzyme; Homo sapiens [Leslie 2002]
- Co2+ (a divalent cation is essential for activity, with Mn2+ by far the most effective between 2 and 6 mM. Cu2+ supports less than 30% and Zn2+ and Co2+ each less than 3% of the maximum activity); Homo sapiens [Leslie 2002]
- Cu2+ (a divalent cation is essential for activity, with Mn2+ by far the most effective between 2 and 6 mM. Cu2+ supports less than 30% and Zn2+ and Co2+ each less than 3% of the maximum activity); Homo sapiens [Leslie 2002]
- Mg2+ (optimal activity with 4-10 mM Mg2+ or 0.2 mM Mn2+); Saccharomyces cerevisiae [Cartwright 1999]
- Mg2+ (optimal activity with 5 mM Mg2+. No activity with Mn2+); Arabidopsis thaliana [Olejnik 2007]
- Mg2+ (required, activates); Saccharomyces cerevisiae [Trilisenko 2015]
- Mn2+ (a divalent cation is essential for activity, with Mn2+ by far the most effective between 2 and 6 mM. Cu2+ supports less than 30% and Zn2+ and Co2+ each less than 3% of the maximum activity); Homo sapiens [Leslie 2002]
- Mn2+ (optimal activity with 4-10 mM Mg2+ or 0.2 mM Mn2+); Saccharomyces cerevisiae [Cartwright 1999]
- Zn2+ (a divalent cation is essential for activity, with Mn2+ by far the most effective between 2 and 6 mM. Cu2+ supports less than 30% and Zn2+ and Co2+ each less than 3% of the maximum activity); Homo sapiens [Leslie 2002]

Activators (+):
- dithiothreitol (absolute requirement for a reducing agent, such as dithiothreitol (1 mM)); Saccharomyces cerevisiae [Cartwright 1999]
- dithiothreitol (the enzyme requires reducing conditions for optimal activity. The omission of dithiothreitol from the enzymatic reactions reduces its activity by 70%); Arabidopsis thaliana [Olejnik 2007]

Inhibitors (-):
- ADP has no effect on the endopolyphophatase activity of recombinant DDP1; Saccharomyces cerevisiae [Trilisenko 2015]
- ATP (inhibits the endopolyphophatase of the recombinant enzyme DDP1); Saccharomyces cerevisiae [Trilisenko 2015]
- Ca2+; Saccharomyces cerevisiae [Cartwright 1999]
- diphosphate (inhibits the endopolyphophatase of the recombinant enzyme DDP1); Saccharomyces cerevisiae [Trilisenko 2015]
- F- (noncompetitive inhibitor); Saccharomyces cerevisiae [Cartwright 1999]
- fluoride; Arabidopsis thaliana [Olejnik 2007]
- fluoride (non-competitive inhibition; non-competitive inhibition); Homo sapiens [Leslie 2002]
- phosphate (inhibits the endopolyphophatase of the recombinant enzyme DDP1); Saccharomyces cerevisiae [Trilisenko 2015]
- Triphosphate (inhibits the endopolyphophatase of the recombinant enzyme DDP1); Saccharomyces cerevisiae [Trilisenko 2015]

Ki:
- 0.013 mM for fluoride (pH 7.6, 37°C); Homo sapiens [Leslie 2002]
- 0.08 mM for F- (pH 6.9, 37°C); Saccharomyces cerevisiae [Cartwright 1999]

IC50:
- 0.07 mM for fluoride (pH 7.6, 37°C); Arabidopsis thaliana [Olejnik 2007]
- 3.3 mM for Ca2+ (pH 6.9, 37°C); Saccharomyces cerevisiae [Cartwright 1999]

KM:
- 0.0059 mM for P1,P6-bis(5'-adenosyl)hexaphosphate (pH 7.6, 37°C); Homo sapiens [Safrany 1999]
- 0.0077 mM for P1,P5-bis(5'-adenosyl)pentaphosphate (pH 7.6, 37°C); Homo sapiens [Safrany 1999]
- 0.011 mM for P1,P5-bis(5'-adenosyl)pentaphosphate (pH 7.6, 37°C, hApsI-39N); Homo sapiens [Leslie 2002]
- 0.013 mM for P1,P5-bis(5'-adenosyl)pentaphosphate (pH 7.6, 37°C, hApsI); Homo sapiens [Leslie 2002]
- 0.019 mM for P1,P6-bis(5'-adenosyl)hexaphosphate (pH 7.6, 37°C, hAps2); Homo sapiens [Leslie 2002]
- 0.037 mM for P1,P5-bis(5'-adenosyl)pentaphosphate (pH 7.6, 37°C, hApsI); Homo sapiens [Leslie 2002]
- 0.05 mM for P1,P5-bis(5'-adenosyl)pentaphosphate (pH 7.6, 37°C, hAps2); Homo sapiens [Leslie 2002]
- 0.05 mM for P1,P5-bis(5'-adenosyl)pentaphosphate (pH 7.6, 37°C, hApsI-39N); Homo sapiens [Leslie 2002]
- 0.61 mM for P1,P6-bis(5'-adenosyl)hexaphosphate (pH 7.6, 37°C); Arabidopsis thaliana [Olejnik 2007]

kcat:
- 0.16 s-1 for P1,P6-bis(5'-adenosyl)hexaphosphate (pH 7.6, 37°C, hApsI-39N); Homo sapiens [Leslie 2002]
- 0.17 s-1 for P1,P6-bis(5'-adenosyl)hexaphosphate (pH 7.6, 37°C, hApsI); Homo sapiens [Leslie 2002]
- 0.2 s-1 for P1,P6-bis(5'-adenosyl)hexaphosphate (pH 7.6, 37°C, hAps2); Homo sapiens [Leslie 2002]
- 0.4 s-1 for P1,P5-bis(5'-adenosyl)pentaphosphate (pH 7.6, 37°C, hApsI); Homo sapiens [Leslie 2002]
- 0.4 s-1 for P1,P5-bis(5'-adenosyl)pentaphosphate (pH 7.6, 37°C, hApsI-39N); Homo sapiens [Leslie 2002]
- 0.42 s-1 for P1,P5-bis(5'-adenosyl)pentaphosphate (pH 7.6, 37°C); Homo sapiens [Safrany 1999]
- 0.5 s-1 for P1,P6-bis(5'-adenosyl)hexaphosphate (pH 7.6, 37°C); Homo sapiens [Safrany 1999]
- 0.8 s-1 for P1,P5-bis(5'-adenosyl)pentaphosphate (pH 7.6, 37°C, hAps2); Homo sapiens [Leslie 2002]
- 9.8 s-1 for P1,P6-bis(5'-adenosyl)hexaphosphate (pH 7.6, 37°C); Arabidopsis thaliana [Olejnik 2007]

kcat/KM:
- 10.5 mM-1 s-1 for P1,P6-bis(5'-adenosyl)hexaphosphate (pH 7.6, 37°C, hAps2); Homo sapiens [Leslie 2002]
- 10.8 mM-1 s-1 for P1,P5-bis(5'-adenosyl)pentaphosphate (pH 7.6, 37°C, hApsI); Homo sapiens [Leslie 2002]
- 13.1 mM-1 s-1 for P1,P6-bis(5'-adenosyl)hexaphosphate (pH 7.6, 37°C, hApsI); Homo sapiens [Leslie 2002]
- 14.5 mM-1 s-1 for P1,P6-bis(5'-adenosyl)hexaphosphate (pH 7.6, 37°C, hApsI-39N); Homo sapiens [Leslie 2002]
- 16 mM-1 s-1 for P1,P5-bis(5'-adenosyl)pentaphosphate (pH 7.6, 37°C, hAps2); Homo sapiens [Leslie 2002]
- 16 mM-1 s-1 for P1,P6-bis(5'-adenosyl)hexaphosphate (pH 7.6, 37°C); Arabidopsis thaliana [Olejnik 2007]
- 55 mM-1 s-1 for P1,P5-bis(5'-adenosyl)pentaphosphate (pH 7.6, 37°C); Homo sapiens [Safrany 1999]
- 8 mM-1 s-1 for P1,P5-bis(5'-adenosyl)pentaphosphate (pH 7.6, 37°C, hApsI-39N); Homo sapiens [Leslie 2002]
- 84.7 mM-1 s-1 for P1,P6-bis(5'-adenosyl)hexaphosphate (pH 7.6, 37°C); Homo sapiens [Safrany 1999]

Function:
- malfunction (the content of acid-soluble and acid-insoluble polyphosphates under DDP1 overexpression decreases by 9 and 28%, respectively. The average chain length of salt-soluble and alkali-soluble fractions does not change in the overexpressing strain, and that of acid-soluble polyphosphate increases under phosphate excess. At the initial stage of polyphosphate recovery after phosphorus starvation, the chain length of the acid-soluble fraction in transformed cells is lower compared to the recipient strain. In DDP1 deletion mutant, the level of inositol pyrophosphate is twice higher, while the level of polyphosphate is reduced. The overexpression of DDP1 probably leads to a decrease in the level of diphosphoinositol pentakisphosphate and bis(diphosphoinositol) tetrakisphosphate in the cell. These compounds seem to be involved in the regulation of polyphosphate synthesis and degradation); Saccharomyces cerevisiae [Trilisenko 2015]
- metabolism (diphosphoinositol polyphosphate phosphohydrolase (DDP1, EC 3.6.1.52) is also a diadenosine hexaphosphate hydrolase (AMP-forming) (EC 3.6.1.60) and shows endopolyphosphatase (EC 3.6.1.10) activity. The relationship between inositol pyrophosphate and polyphosphate metabolisms seems to be complicated); Saccharomyces cerevisiae [Trilisenko 2015]
- physiological function (yeast diphosphoinositol polyphosphate phosphohydrolase (DDP1) having endopolyphosphatase activity on inorganic polyphosphate metabolism in Saccharomyces cerevisiae. Complex nature of DDP1 involvement in the regulation of polyphosphate content and chain length in yeasts); Saccharomyces cerevisiae [Trilisenko 2015]

Expression:
- up-regulated (expressed in log phase yeast cells); Saccharomyces cerevisiae [Cartwright 1999]

Localisation:
- cytoplasm; Homo sapiens [Leslie 2002]
- mitochondrion; Arabidopsis thaliana [Olejnik 2007]

Source tissue:
- no signal for hAps1 is detected in placenta, liver, skeletal muscle, kidney, spleen, colon or peripheral blood leukocytes. No activity in breast GI-101 cells, lung LX-1 cells, colon CX-1 cells, lung GI-117 cells, colon GI-112 cells and pancreas GI-103 cells; Homo sapiens [Leslie 2002]
- no signal for hAps2 is found in skeletal muscle, thymus, small intestine, colon or peripheral blood leukocytes. No activity in tumour cell lines from breast GI-101, lung LX-1, colon CX-1, lung GI-117, colon GI-112 and pancreas GI-103; Homo sapiens [Leslie 2002]
- brain; Homo sapiens [Leslie 2002]
- brain (high activity); Homo sapiens [Leslie 2002]
- GI-102 cell; Homo sapiens [Leslie 2002]
- heart; Homo sapiens [Leslie 2002]
- heart (low activity); Homo sapiens [Leslie 2002]
- kidney; Homo sapiens [Leslie 2002]
- liver; Homo sapiens [Leslie 2002]
- lung; Homo sapiens [Leslie 2002]
- lung (low activity); Homo sapiens [Leslie 2002]
- ovary; Homo sapiens [Leslie 2002]
- ovary (low activity); Homo sapiens [Leslie 2002]
- pancreas; Homo sapiens [Leslie 2002]
- pancreas (high activity); Homo sapiens [Leslie 2002]
- PC-3 cell; Homo sapiens [Leslie 2002]
- placenta; Homo sapiens [Leslie 2002]
- prostate; Homo sapiens [Leslie 2002]
- prostate (low activity); Homo sapiens [Leslie 2002]
- small intestine (low activity); Homo sapiens [Leslie 2002]
- spleen; Homo sapiens [Leslie 2002]
- testis; Homo sapiens [Leslie 2002]
- testis (high activity); Homo sapiens [Leslie 2002]
- thymus (low activity); Homo sapiens [Leslie 2002]

Variants:
- overexpression of yeast diphosphoinositol polyphosphate phosphohydrolase (DDP1) in Saccharomyces cerevisiae leads to significantly increased compared to the parent strain. The content of acid-soluble and acid-insoluble polyphosphates under DDP1 overexpression decreases by 9 and 28%, respectively; Saccharomyces cerevisiae [Trilisenko 2015]
- S39N (a polymorphism of hAps1 leads to the point mutation S39N); Homo sapiens [Leslie 2002]

Subunits:
- x * 18500, calculation from sequence; Homo sapiens [Leslie 2002]
- x * 18559, calculation from sequence; Homo sapiens [Leslie 2002]
- x * 21443, calculation from sequence; Saccharomyces cerevisiae [Cartwright 1999]
- monomer (1 * 26000, SDS-PAGE); Arabidopsis thaliana [Olejnik 2007]

Molecular weight:
- 18500 Da (x * 18500, calculation from sequence); Homo sapiens [Leslie 2002]
- 18559 Da (x * 18559, calculation from sequence); Homo sapiens [Leslie 2002]
- 21443 Da (x * 21443, calculation from sequence); Saccharomyces cerevisiae [Cartwright 1999]
- 26000 Da (gel filtration); Arabidopsis thaliana [Olejnik 2007]

pH optimum:
- 6.9; Saccharomyces cerevisiae [Cartwright 1999]
- 7 (assay at); Arabidopsis thaliana [Olejnik 2007]
- 7.2 (assay at); Saccharomyces cerevisiae [Trilisenko 2015]
- 7.6 (assay at); Homo sapiens [Safrany 1999]
- 8.5; Homo sapiens, Arabidopsis thaliana [Leslie 2002, Olejnik 2007]
- 8.5-9; Homo sapiens [Leslie 2002]

pH range:
- 7.5-9 (pH 7.5: about 55% of maximal activity, pH 8.5-9: maximal activity); Homo sapiens [Leslie 2002]
- 7.5-9 (pH 7.5: about 60% of maximal activity, pH 9: about 90% of maximal activity); Homo sapiens [Leslie 2002]

Temperature optimum:
- 30 °C (assay at); Saccharomyces cerevisiae [Trilisenko 2015]
- 37 °C (assay at); Homo sapiens, Arabidopsis thaliana [Safrany 1999, Olejnik 2007]
- 50 °C; Saccharomyces cerevisiae [Cartwright 1999]

Cloning:
- expression in Escherichia coli and Saccharomyces cerevisiae; Saccharomyces cerevisiae [Cartwright 1999]
- gene DDP1, recombinant overexpression in Saccharomyces cerevisiae strain CRN. The initial strain CRN lacks the endopolyphosphatase PPN1, but has its own protein DDP1, which accounts for the low endopolyphosphatase activity in this strain. The recombinant DDP1 enzyme shows an endopolyphosphatase activity, the endopolyphosphatase activity of the transformant manifests itself both with long-chain polyP208 and with short-chain polyP15. Content of phosphate and polyphosphate in cells of CRN, overview; Saccharomyces cerevisiae [Trilisenko 2015]
- overexpressed in Escherichia coli; Arabidopsis thaliana [Olejnik 2007]

Application:
- medicine (suppressing the expression of NUDT11, SLC22A3, and HNF1B influences cellular phenotypes associated with tumor-related properties in prostate cancer cells. 4 of the 12 known risk polymorphisms are strongly associated with transcripts NUDT11, MSMB, NCOA4, SLC22A3, and HNF1B in histologically normal tissue. Although associations are also observed in tumor tissue, they tend to be more attenuated); Homo sapiens [Grisanzio 2012]

Names used:
- see also EC 3.6.1.10 and EC 3.6.1.52; Saccharomyces cerevisiae [Trilisenko 2015]
- At3g26690; Arabidopsis thaliana [Olejnik 2007]
- AtNUDT13; Arabidopsis thaliana [Olejnik 2007]
- DDP1; Saccharomyces cerevisiae [Trilisenko 2015]
- diphosphoinositol polyphosphate phosphohydrolase; Saccharomyces cerevisiae [Trilisenko 2015]
- DIPP; Homo sapiens [Safrany 1999]
- hAps1; Homo sapiens [Leslie 2002]
- hAps2; Homo sapiens [Leslie 2002]
- NUDT10; Homo sapiens [Leslie 2002]
- NUDT11; Homo sapiens [Leslie 2002, Grisanzio 2012]

References:
[Safrany 1999] Safrany, S.T.; Ingram, S.W.; Cartwright, J.L.; Falck, J.R.; McLennan, A.G.; Barnes, L.D.; Shears, S.B. The diadenosine hexaphosphate hydrolases from Schizosaccharomyces pombe and Saccharomyces cerevisiae are homologues of the human diphosphoinositol polyphosphate phosphohydrolase. Overlapping substrate specificities in a MutT-type protein (1999), J. Biol. Chem., 274, 21735-21740.
[Leslie 2002] Leslie, N.R.; McLennan, A.G.; Safrany, S.T. Cloning and characterisation of hAps1 and hAps2, human diadenosine polyphosphate-metabolising Nudix hydrolases (2002), BMC Biochem., 3, 20.
[Olejnik 2007] Olejnik, K.; Murcha, M.W.; Whelan, J.; Kraszewska, E. Cloning and characterization of AtNUDT13, a novel mitochondrial Arabidopsis thaliana Nudix hydrolase specific for long-chain diadenosine polyphosphates (2007), FEBS J., 274, 4877-4885.
[Cartwright 1999] Cartwright, J.L.; McLennan, A.G. The Saccharomyces cerevisiae YOR163w gene encodes a diadenosine 5', 5"'-P1,P6-hexaphosphate (Ap6A) hydrolase member of the MutT motif (Nudix hydrolase) family (1999), J. Biol. Chem., 274, 8604-8610.
[Grisanzio 2012] Grisanzio, C.; Werner, L.; Takeda, D.; Awoyemi, B.C.; Pomerantz, M.M.; Yamada, H.; Sooriakumaran, P.; Robinson, B.D.; Leung, R.; Schinzel, A.C.; Mills, I.; Ross-Adams, H.; Neal, D.E.; Kido, M.; Yamamoto, T.; Petrozziello, G.; Stack, E.C.; Lis, R.; Kantoff, P.W.; Loda, M.; Sartor, O.; Egawa, S.; Tewari, A.K. Genetic and functional analyses implicate the NUDT11, HNF1B, and SLC22A3 genes in prostate cancer pathogenesis (2012), Proc. Natl. Acad. Sci. USA, 109, 11252-11257.
[Trilisenko 2015] Trilisenko, L.V.; Andreeva, N.A.; Eldarov, M.A.; Dumina, M.V.; Kulakovskaya, T.V. Polyphosphates and polyphosphatase activity in the yeast Saccharomyces cerevisiae during overexpression of the DDP1 gene (2015), Biochemistry, 80, 1312-1317 .